LTE4 (cpd03541) in ModelSEED biochemistry

formula C23H36NO5S, charge -1, mass 438.0; SMILES CCCCC/C=C\C/C=C\C=C\C=C\[C@@H](SC[C@H]([NH3+])C(=O)[O-])[C@@H](O)CCCC(=O)[O-]; InChIKey OTZRAYGBFWZKMX-FRFVZSDQSA-M

Synonyms: (5S,6R,7E,9E,11Z,14Z)-6-(cysteinium-S-yl)-5-hydroxyicosa-7,9,11,14-tetraenoic acid; (7E,9E,11Z,14Z)-(5S,6R)-6-(Cystein-S-yl)-5-hydroxyeicosa-7,9,11,14- tetraenoate; (7E,9E,11Z,14Z)-(5S,6R)-6-(Cystein-S-yl)-5-hydroxyeicosa-7,9,11,14-tetraenoate; (7E,9E,11Z,14Z)-(5S,6R)-6-(Cystein-S-yl)-5-hydroxyicosa-7,9,11,14- tetraenoate; (7E,9E,11Z,14Z)-(5S,6R)-6-(Cystein-S-yl)-5-hydroxyicosa-7,9,11,14-tetraenoate; (7E,9E,11Z,14Z)-(5S,6R)-6-(cystein-S-yl)-5- hydroxyeicosa-7,9,11,14-tetraenoate; (7E,9E,11Z,14Z)-(5S,6R)-6-(cystein-S-yl)-5-hydroxyicosa-7,9,11, 14-tetraenoate; 6-(2-amino-2-carboxy-ethyl)sulfanyl-5-hydroxy-icosa-7,9,11,14- tetraenoic acid

KEGG C05952; MetaCyc 7E9E11Z14Z-5S6R-6-CYSTEIN-S-YL; ChEBI 57462; BiGG leuktrE4

Formed in:
- H2O + LTD4 <=> Glycine + LTE4 (rxn03427, EC 2.3.2.-, 3.4.13.19)
Consumed in:
- NADPH + O2 + H+ + LTE4 => H2O + NADP + 20-OH-LTE4 (rxn02967, EC 1.14.13.34)
- L-Glutamate + LTE4 <=> H2O + LTF4 (rxn03523, EC 2.3.2.-)
- LTE4 <=> 11-trans leukotriene E4 (rxn57757)